LRRC40
Organism: Homo sapiens
Identifier: Q9H9A6
Protein name: Leucine-rich repeat-containing protein 40

Regulation collected from pathway and interaction resources:
E2F4 (Transcription factor E2F4) regulates transcription of LRRC40 [HTRIdb; PMID 17531812]

Intercellular roles and location: intracellular